MNXR119562: reaction in the MetaNetX namespace

Reaction: 5-aminolevulinyl-CoA (MNXM147388) = 2,5-piperidinedione (MNXM148619) + H(+) (MNXM1) + CoA (MNXM727276)
Mass and charge balanced.
Compounds:
- 5-aminolevulinyl-CoA (MNXM147388; metacycM:CPD-16937), C26H40N8O18P3S, charge -3, SMILES CC(C)(COP(=O)([O-])OP(=O)([O-])OC[C@H]1O[C@@H](N2C=NC3=C2N=CN=C3N)[C@H](O)[C@@H]1OP(=O)([O-])[O-])[C@@H](O)C(=O)NCCC(=O)NCCSC(=O)CCC(=O)C[NH3+]
- 2,5-piperidinedione (MNXM148619; metacycM:CPD-16938), C5H7NO2, charge 0, SMILES O=C1CCC(=O)NC1
- H(+) (MNXM1; mnx:PROTON), H, charge 1, SMILES [H+]
- CoA (MNXM727276; chebi:57287), C21H32N7O16P3S, charge -4, SMILES CC(C)(COP(=O)([O-])OP(=O)([O-])OC[C@H]1O[C@@H](N2C=NC3=C2N=CN=C3N)[C@H](O)[C@@H]1OP(=O)([O-])[O-])[C@@H](O)C(=O)NCCC(=O)NCCS

The same reaction in each source database:
- MetaCyc RXN-15715: 5-aminolevulinyl-CoA => 2,5-piperidinedione + coenzyme A + H+
- ModelSEED rxn44133: 5-aminolevulinyl-CoA = CoA + H+ + 2,5-piperidinedione
